Pathway figure: Reactions catalyzed by the transsulfuration pathway enzymes
Paper: Biosynthesis and Reactivity of Cysteine Persulfides in Signaling. Pramod K. Yadav, et al. J Am Chem Soc. ;138(1):289-299. PMC4795164, F1

Caption: Reactions catalyzed by the transsulfuration pathway enzymes. (A) The canonical reactions catalyzed by CBS and CSE. (B) The preferred H2S-generating reactions via condensation of cysteine and homocysteine (by CBS) and α,β-elimination of cysteine (by CSE). (C) Formation of Cys−SSH from cystine by CBS or CSE and Hcy−SSH from homocystine by CSE.
